NrdR - Ralstonia
Ralstonia, RegPrecise 3

Biological process: Deoxyribonucleotide biosynthesis
Effector: Deoxyribonucleotides
Regulator family: NrdR
Regulator type: Transcription factor
Regulation mode: repressor
Genomes: Cupriavidus taiwanensis (1 genes); Ralstonia eutropha JMP134 (2 genes); Ralstonia metallidurans CH34 (5 genes); Ralstonia solanacearum GMI1000 (5 genes); Ralstonia eutropha H16 (4 genes); Ralstonia pickettii 12J (8 genes)
Most common sites: CCACTATATGGAGTAC, CCACTACATCTAGTAG, CCACTATATCTAGTAG, CCACTACATCTAGTGG, ACACCACCTATGGTAT, ACCCCATATTTTGTGC

Regulated gene orthologs, most conserved first:
- nrdA (Ribonucleotide reductase of class Ia (aerobic), alpha subunit (EC 1.17.4.1)): 6 of 6 genomes (RALTA_A2686, Reut_A2941, Rmet_3088, RSc2805, H16_A3235, Rpic_3047)
- nrdB (Ribonucleotide reductase of class Ia (aerobic), beta subunit (EC 1.17.4.1)): 4 of 6 genomes (Reut_A2940, Rmet_3087, RSc2804, Rpic_3046)
- nrdD (Ribonucleotide reductase of class III (anaerobic), large subunit (EC 1.17.4.2)): 4 of 6 genomes (Rmet_5139, RSp0963, PHG240, Rpic_4657)
- nrdG (Ribonucleotide reductase of class III (anaerobic), activating protein (EC 1.97.1.4)): 4 of 6 genomes (Rmet_5137, RSp0965, PHG238, Rpic_4659)
- RSp0964 (hypothetical protein): 1 of 6 genomes (RS02295)
